Type: protein
Organism: Homo sapiens

Targets:
1. [this protein] up-regulates the activity of KCNQ2 by binding. PMID 9836639
2. [this protein] up-regulates the quantity of potassium(1+) (small molecule) by relocalization. PMID 19298256

Regulator: KCNQ3
Identifier: O43525
Protein name: Potassium voltage-gated channel subfamily KQT member 3